Equation: L-histidyl-[protein] + ATP = N(pros)-phospho-L-histidyl-[protein] + ADP + H(+)
Left side:
- L-histidyl-[protein]: GENERIC:9745; reactive part L-histidine residue (CHEBI:29979)
- ATP [ATP(4−)]: CHEBI:30616; formula C10H12N5O13P3, charge -4; SMILES Nc1ncnc2c1ncn2[C@@H]1O[C@H](COP(=O)([O-])OP(=O)([O-])OP(=O)([O-])[O-])[C@@H](O)[C@H]1O
Right side:
- N(pros)-phospho-L-histidyl-[protein]: GENERIC:9746; reactive part N(pros)-phospho-L-histidine residue (CHEBI:64837)
- ADP [ADP(3−)]: CHEBI:456216; formula C10H12N5O10P2, charge -3; SMILES Nc1ncnc2c1ncn2[C@@H]1O[C@H](COP(=O)([O-])OP(=O)([O-])[O-])[C@@H](O)[C@H]1O
- H(+) [hydron]: CHEBI:15378; formula H, charge 1; SMILES [H+]
Reaction SMILES (left to right): *N[C@@H](CC1=CNC=N1)C(*)=O.NC1=NC=NC2=C1N=CN2[C@@H]1O[C@H](COP(=O)([O-])OP(=O)([O-])OP(=O)([O-])[O-])[C@@H](O)[C@H]1O>>*N[C@@H](CC1=CN=CN1P(=O)([O-])[O-])C(*)=O.NC1=NC=NC2=C1N=CN2[C@@H]1O[C@H](COP(=O)([O-])OP(=O)([O-])[O-])[C@@H](O)[C@H]1O.[H+]
Status: approved, chemically balanced.

Literature: PMID:4066704, PMID:7196259

Enzyme classification: EC 2.7.13.1, protein-histidine pros-kinase
Gene Ontology function: GO:0008256 protein histidine pros-kinase activity
Cross-references: EcoCyc 2.7.13.1-RXN; MetaCyc 2.7.13.1-RXN; KEGG R02625
Rhea entry RHEA:22720.
